Crystal structures of human PAICS reveal substrate and product binding of an emerging cancer target
Crystal structures of human PAICS reveal substrate and product binding of an emerging cancer target. Jana Škerlová, et al. J Biol Chem. 2020 Aug 14;295(33):11656-11668. PMC7450103, F1

Scheme of the de novo purine biosynthesis pathway in humans. The reactions catalyzed by PAICS are highlighted in blue. The following abbreviations are used: ADSL, adenylosuccinate lyase; AICARt, aminoimidazole-4-carboxamide ribonucleotide transformylase; ATIC, aminoimidazole-4-carboxamide ribonucleotide transformylase/inosine monophosphate cyclohydrolase; GARs, glycinamide ribonucleotide synthetase; GARt, glycinamide ribonucleotide transformylase; GART, glycinamide ribonucleotide synthetase/glycinamide ribonucleotide transformylase/aminoimidazole ribonucleotide synthetase; IMPch, inosine monophosphate cyclohydrolase; PFAS, N-formylglycinamidine ribonucleotide synthase; PPAT, phosphoribosylpyrophosphate amidotransferase; THF, tetrahydrofolate.

Automatic matches of the figure's words to Homo sapiens gene names (unchecked): AIR, PAICS, GART, PFAS, ATIC, PPAT, ADSL
